Secondary structure of spliceosomal RNAs

Organism: Plasmodium falciparum 3D7
Source: Malaria Parasite Metabolic Pathways (MPMP)

Category: Genetic Information Processing > Transcription- Biogenesis of RNA

Proteins in the map:
- Telomerase RNA: PF3D7_0918500 (telomerase RNA)
- U1 snRNA: PF3D7_1213100 (U1 spliceosomal RNA)
- U2 and U6 snRNA: PF3D7_1137000 (U2 spliceosomal RNA)
- U3 snoRNA: PF3D7_1244300 (ACEA small nucleolar RNA U3)
- U4 and U6 snRNA: PF3D7_1341100 (U6 spliceosomal RNA); PF3D7_0308400 (U4 spliceosomal RNA)
- U5 snRNA: PF3D7_1446000 (U5 spliceosomal RNA)
